Propranolol
Cyprinus carpio, Comparative Toxicogenomics Database, MeSH D011433

Propranolol results in increased expression of mRNA:
- ABCB1, ABCC2 (PMID 22559005)
